Curated chemical-gene interactions, Comparative Toxicogenomics Database
Organism: Oryctolagus cuniculus

The compound affects the expression of protein:
- TP53 (PMID 12872399)

Compound: Warfarin (MeSH D014859)
